Organism: Homo sapiens

Ligands in cell-cell communication lists:
1. LILRB1 (Leukocyte immunoglobulin-like receptor subfamily B member 1): listed by Cellinker (via LIANA)

Receptor: CEACAM21
Protein name: Cell adhesion molecule CEACAM21